Glycan: (GalNAla)1 (Glc)3 (Kdo)2 (LRha)1 (Lgro-manHep)1 (Lgro-manHep7Cm)1 (P)3
KEGG glycan G11616

[Properties]
Composition: (GalNAla)1 (Glc)3 (Kdo)2 (LRha)1 (Lgro-manHep)1 (Lgro-manHep7Cm)1 (P)3

[Comment]
Lgro-manHep7Cm;7-O-carbamoyl-L-glycero-D-manno-heptose
GalNAla;2-(L-alanylamino)-2-deoxygalactose

[References]
Bystrova OV et al. Structural studies on the core and the O-polysaccharide repeating unit of Pseudomonas aeruginosa immunotype 1 lipopolysaccharide. Eur J Biochem 269:2194-203 (2002) PMID:11985598
